# TP53RK
Organism: Homo sapiens
Identifier: Q96S44
Protein name: EKC/KEOPS complex subunit TP53RK

Regulation collected from pathway and interaction resources:
- PBK (Lymphokine-activated killer T-cell-originated protein kinase) activates TP53RK [PhosphoSite, REACH, RLIMS-P, SIGNOR, Sparser; PMID 28412249, 29904102, 33547416]
- AKT1 (RAC-alpha serine/threonine-protein kinase) activates TP53RK [InnateDB, Kinexus, PhosphoSite, REACH, RLIMS-P, SIGNOR, iPTMnet; PMID 17712528, 28412249]
- Phosphorylation at Ser250 by PBK [PhosphoSite, REACH, RLIMS-P, Sparser; PMID 28412249, 29904102, 33547416]; AKT1 [KEA, PhosphoSite, REACH, RLIMS-P, SIGNOR; PMID 17712528, 28412249]
- Binding partners, no direction known: OSGEP [HINT, IntAct, Lit-BM-17; PMID 32707033, 33961781, 23414517, 22912744, 23455922, 26186194]

Intercellular roles and location: intracellular, receptor